# Naperiglipron erbumine (USAN)
KEGG drug D13182

## Properties
- Formula: C33H26F2N4O4. C4H11N
- Exact mass: 653.2814
- Mol weight: 653.72

## Efficacy
- Antidiabetic, Antiobesity, Glucagon-like peptide 1 (GLP-1) receptor agonist

## Targets
- GLP1R

## Pathways of the targets
- cAMP signaling pathway (hsa04024)
- Neuroactive ligand-receptor interaction (hsa04080)
- Hormone signaling (hsa04081)
- Insulin secretion (hsa04911)

## Class
- Antidiabetic agent
- DG02044  Hypoglycemic agent
- DG01493  GLP-1 receptor agonist

## Classification
- Drug groups > Antidiabetic agent > DG02044  Hypoglycemic agent > DG01493  GLP-1 receptor agonist > DG03364  Naperiglipron
- Target-based classification of drugs > G Protein-coupled receptors > Secretin receptor family > Glucagon > GLP1R

## Comment
- Treatment of diabetes and chronic weight management
- Chemical structure group: DG03364

## Cross-references
- CAS: 2572566-34-6
- PubChem: 519518032
